# Phytanoyl-CoA dioxygenase, peroxisomal (gene PHYH, UniProt O14832, HMDBP00270, locus 10p13); also called PhyH, Phytanic acid oxidase, Phytanoyl-CoA alpha-hydroxylase

Organism: Homo sapiens
EC: 1.14.11.18
Location: Peroxisome
General function: Involved in electron carrier activity
Specific function: Converts phytanoyl-CoA to 2-hydroxyphytanoyl-CoA.
Domains: PhyH (PF05721)

## Pathways
fatty acid metabolism; Oxidation of Branched Chain Fatty Acids (SMP00030); Peroxisome (map04146); Phytanic Acid Peroxisomal Oxidation (SMP00450); Refsum Disease (SMP00451)

## Associated metabolites
Fe2+; Phytanoyl-CoA; 2-Hydroxyphytanoyl-CoA; Ascorbic acid (PMID 17139284, 17016423); Oxoglutaric acid; Succinic acid; Oxygen; Carbon dioxide

## Gene Ontology
Biological process: isoprenoid metabolic process; fatty acid alpha-oxidation; methyl-branched fatty acid metabolic process
Cellular component: mitochondrion; peroxisomal matrix
Molecular function: oxidoreductase activity, acting on single donors with incorporation of molecular oxygen, incorporation of two atoms of oxygen; L-ascorbic acid binding; phytanoyl-CoA dioxygenase activity; cofactor binding; electron carrier activity; metal ion binding

## References
PMID 15489334, PMID 15164054, PMID 9326939, PMID 9326940, PMID 10051602, PMID 10767344, PMID 10686344, PMID 16186124, PMID 14974078, PMID 10709665